A KEGG ortholog group

## Functional classification
- KEGG Orthology (KO) > Brite Hierarchies > Protein families: metabolism > Peptidases and inhibitors
- Enzymes > 3. Hydrolases > 3.5  Acting on carbon-nitrogen bonds, other than peptide bonds > 3.5.1  In linear amides > 3.5.1.60  this ortholog
- Peptidases and inhibitors > Cysteine peptidases > Family C89

Name of this ortholog: N-(long-chain-acyl)ethanolamine deacylase
KEGG ortholog K13720
Symbol: NAAA
EC: 3.5.1.60

## Genes in model organisms
- Homo sapiens (human): NAAA
- Mus musculus (house mouse): Naaa
- Caenorhabditis elegans (nematode): Y55D5A.3
- Rattus norvegicus (rat): Naaa

## Cross-references
- GO: 0047412

## References
- Tsuboi K et al. Molecular characterization of N-acylethanolamine-hydrolyzing acid amidase, a novel member of the choloylglycine hydrolase family with structural and functional similarity to acid ceramidase. J Biol Chem 280:11082-92 (2005) doi:10.1074/jbc.M413473200
